Organism: Homo sapiens

Regulation collected from pathway and interaction resources:
FOXP3 (Forkhead box protein P3) regulates transcription of [this gene product] [HTRIdb; PMID 20554955]
hsa-miR-23a-3p targets the mRNA of [this gene product] [miRTarBase; PMID 27606130]
hsa-miR-23b-3p targets the mRNA of [this gene product] [miRTarBase; PMID 27606130]

Intercellular roles and location: intracellular, transmembrane

Target: TMEM64
Identifier: Q6YI46
Protein name: Transmembrane protein 64